6-hydroxy-10-chlorobenzo(c)quinolizinium
Rattus norvegicus, Comparative Toxicogenomics Database, MeSH C451901

6-hydroxy-10-chlorobenzo(c)quinolizinium results in increased activity of protein:
- Cftr (PMID 15020588)

Interactions in context:
- [Phenylephrine co-treated with 6-hydroxy-10-chlorobenzo(c)quinolizinium] results in increased activity of CFTR protein (PMID 17596272)
